MNXR200652: reaction in the MetaNetX namespace

Reaction: diphosphate + a glycyl-[AlmF glycyl-carrier protein] + AMP = an [AlmF glycyl-carrier protein] + glycine + ATP
Mass and charge balanced.
EC numbers: 6.2.1

The same reaction in each source database:
- MetaCyc RXN2G6Z-24: ATP + an [AlmF glycyl-carrier protein] + glycine => a glycyl-[AlmF glycyl-carrier protein] + AMP + diphosphate
